Operon: DNA/RNA Processing Inactivation (SMP0002238, PW002306)

Organism: Escherichia coli
Category: Protein

Description
The DNA/RNA processing operon is a polycistronic operon consisting of the genes: rpoZ, spoT, trmH, and recG. This operon is regulated allostericly by DksA-ppGpp which represses transcription. RpoZ encodes the omega subunit of the Escherichia coli RNA polymerase, spoT encodes guanosine-3‘,5‘-bispyrophosphate (ppGpp), trmH catalyzes the 2'-O methylation of guanosine at position 18 in tRNA, and recG encodes a DNA helicase.

Proteins
RNA polymerase-binding transcription factor DksA (dksA, P0ABS1)

Metabolites
Guanosine 3',5'-bis(diphosphate)

Reactions
1. RNA polymerase-binding transcription factor DksA (dksA) + Guanosine 3',5'-bis(diphosphate) => RNA polymerase-binding transcription factor DksA (dksA)